Category: Attention deficit hyperactivity disorder
Organism: Homo sapiens
Source: DisGeNet, disease

Members (21):
1. ADGRL3, AS3MT, CHRNA4, CHRNB2, CIC, CNR1, COMT, DRD2, DRD4, DRD5, FGD1, GIT1, GRM1, GRM5, GRM7, GRM8, PTPRD, SLC6A3, STS, TACR1, TPH2